Summary of a putative pathway that regulates FGF-2–mediated wound repair through the TGFB/Smad signaling pathway
Fibroblast Growth Factor-2 Promotes in Vitro Mitral Valve Interstitial Cell Repair through Transforming Growth Factor-β/Smad Signaling. Li Han, et al. Am J Pathol. 2011 Jan;178(1):119-127. PMC3069900, F7

Summary of a putative pathway that regulates FGF-2–mediated wound repair through the TGF-β/Smad signaling pathway. The TGF-β promotes the phosphorylation of Smad2/3, resulting in VIC wound repair. Betaglycan binds endogenous TGF-β, resulting in less available TGF-β to bind to its signaling receptors. The FGF-2 also binds betaglycan, which makes more TGF-β available for receptor signaling.

Automatic matches of the figure's words to Homo sapiens gene names (unchecked): TGFB2, TGFB3, TGFB1, FGF2, TGFBR3
